eleostearic acid
Homo sapiens, Comparative Toxicogenomics Database, MeSH C004934

Eleostearic acid results in increased expression of protein:
- GADD45A, PPARG, TP53 (PMID 15961301)

Eleostearic acid results in decreased expression of protein:
- BCL2 (PMID 15961301)

Eleostearic acid results in increased expression of mRNA:
- PPARG (PMID 15961301)
